RHEA:50492: N-terminal methionine N(alpha)-acetyltransferase NatB

Enzyme classification: EC 2.3.1.254, N-terminal methionine N(alpha)-acetyltransferase NatB
Equation: N-terminal L-methionyl-L-glutaminyl-[protein] + acetyl-CoA = N-terminal N(alpha)-acetyl-L-methionyl-L-glutaminyl-[protein] + CoA + H(+)
Left side:
- N-terminal L-methionyl-L-glutaminyl-[protein]: GENERIC:12698; reactive part N-terminal L-methionyl-L-glutamine residue (CHEBI:133361)
- acetyl-CoA [acetyl-CoA(4−)]: CHEBI:57288; formula C23H34N7O17P3S, charge -4; SMILES CC(=O)SCCNC(=O)CCNC(=O)[C@H](O)C(C)(C)COP(=O)([O-])OP(=O)([O-])OC[C@H]1O[C@@H](n2cnc3c(N)ncnc32)[C@H](O)[C@@H]1OP(=O)([O-])[O-]
Right side:
- N-terminal N(alpha)-acetyl-L-methionyl-L-glutaminyl-[protein]: GENERIC:12699; reactive part N-terminal N(alpha)-acetyl-L-methionyl-L-glutamine residue (CHEBI:133362)
- CoA [coenzyme A(4−)]: CHEBI:57287; formula C21H32N7O16P3S, charge -4; SMILES CC(C)(COP(=O)([O-])OP(=O)([O-])OC[C@H]1O[C@@H](n2cnc3c(N)ncnc32)[C@H](O)[C@@H]1OP(=O)([O-])[O-])[C@@H](O)C(=O)NCCC(=O)NCCS
- H(+) [hydron]: CHEBI:15378; formula H, charge 1; SMILES [H+]
Reaction SMILES (left to right): *C(=O)[C@H](CCC(N)=O)NC(=O)[C@@H]([NH3+])CCSC.CC(=O)SCCNC(=O)CCNC(=O)[C@H](O)C(C)(C)COP(=O)([O-])OP(=O)([O-])OC[C@H]1O[C@@H](N2C=NC3=C2N=CN=C3N)[C@H](O)[C@@H]1OP(=O)([O-])[O-]>>*C(=O)[C@H](CCC(N)=O)NC(=O)[C@H](CCSC)NC(C)=O.CC(C)(COP(=O)([O-])OP(=O)([O-])OC[C@H]1O[C@@H](N2C=NC3=C2N=CN=C3N)[C@H](O)[C@@H]1OP(=O)([O-])[O-])[C@@H](O)C(=O)NCCC(=O)NCCS.[H+]
Status: approved, chemically balanced.
Gene Ontology function: GO:0120518 protein N-terminal-methionine acetyltransferase activity
Cross-references: MetaCyc RXN-17851
Specific form of: N-terminal L-methionyl-[protein] + acetyl-CoA = N-terminal N(alpha)-acetyl-L-methionyl-[protein] + CoA + H(+) (RHEA:75239)

Enzymes curated in Swiss-Prot (9 proteins, 9 organisms):
- Arabidopsis thaliana (Mouse-ear cress): NAA20, N-terminal acetyltransferase B complex catalytic subunit NAA20 (Q8LGI8; experimental; PMID:25966763)
- Homo sapiens (Human): NAA20, N-alpha-acetyltransferase 20 (P61599; experimental; PMID:18570629, PMID:34230638)
- Saccharomyces cerevisiae (strain ATCC 204508 / S288c) (Baker's yeast): NAT3, N-terminal acetyltransferase B complex catalytic subunit NAT3 (Q06504; experimental; PMID:10545125)
- Danio rerio (Zebrafish) (Brachydanio rerio): naa20, N-alpha-acetyltransferase 20 (Q58ED9; by similarity)
- Macaca fascicularis (Crab-eating macaque) (Cynomolgus monkey): NAA20, N-alpha-acetyltransferase 20 (Q2PFM2; by similarity)
- Mus musculus (Mouse): Naa20, N-alpha-acetyltransferase 20 (P61600; by similarity)
- Schizosaccharomyces pombe (strain 972 / ATCC 24843) (Fission yeast): naa20, N-terminal acetyltransferase B complex catalytic subunit naa20 (O74457; by similarity)
- Xenopus laevis (African clawed frog): naa20, N-alpha-acetyltransferase 20 (Q7ZXR3; by similarity)
- Xenopus tropicalis (Western clawed frog) (Silurana tropicalis): naa20, N-alpha-acetyltransferase 20 (Q6P632; by similarity)

Literature: PMID:25163837, PMID:18570629, PMID:25966763, PMID:10545125, PMID:24244708
